Isoprenoid synthetic pathway in L
Genome analysis of Lactobacillus plantarum subsp. plantarum KCCP11226 reveals a well-conserved C30 carotenoid biosynthetic pathway. Mibang Kim, et al. 3 Biotech. 2020 Apr;10(4):150. PMC7054491, F3

Isoprenoid synthetic pathway in L. plantarum subsp. plantarum KCCP11226. a Carotenoid production-related genes and corresponding enzymes in the strain KCCP11226. b Clustered genes in the C30 carotenoid production pathway. Promoter prediction was performed by BPROM (https://softberry.com) and terminator prediction via ARNold-finding terminators (Gautheret and Lambert ; Macke et al. )
